Triazolam (JP19/USP/INN)
KEGG drug D00387
Also called: Halcion (TN)

Properties
  Formula: C17H12Cl2N4
  Exact mass: 342.0439
  Mol weight: 343.21

Efficacy
  Sedative-hypnotic

Diseases
  Insomnia

Pathways of the targets
  Neuroactive ligand-receptor interaction (hsa04080)
  GABAergic synapse (hsa04727)

Metabolism
  Enzyme: CYP3A4

Class
  Neuropsychiatric agent
  DG01835  Benzodiazepine sedative-hypnotics
  DG03202  Hypnotic
  DG01567  GABA-A receptor agonist
  Metabolizing enzyme substrate
  DG01633  CYP3A/CYP3A4 substrate
  DG02913  CYP3A4 substrate

Classification
  Anatomical Therapeutic Chemical (ATC) classification > N NERVOUS SYSTEM > N05 PSYCHOLEPTICS > N05C HYPNOTICS AND SEDATIVES > N05CD Benzodiazepine derivatives > N05CD05 Triazolam
  USP drug classification > Sleep Disorder Agents > Sleep Promoting Agents > GABA Receptor Complexes > Triazolam
  Therapeutic category of drugs in Japan > 1  Agents affecting nervous system and sensory organs > 11  Agents affecting central nervous system > 112  Hypnotics and sedatives, anxiolytics > 1124  Benzodiazepins
  Drug groups > Neuropsychiatric agent > DG01835  Benzodiazepine sedative-hypnotics
  Drug groups > Neuropsychiatric agent > DG03202  Hypnotic
  Drug groups > Neuropsychiatric agent > DG01567  GABA-A receptor agonist
  Drug groups > Metabolizing enzyme substrate > DG01633  CYP3A/CYP3A4 substrate > DG02913  CYP3A4 substrate
  Target-based classification of drugs > Ion channels > Ligand-gated ion channels > GABA (ionotropic) > GABR
  Drugs listed in the Japanese Pharmacopoeia > Chemicals
  Drug metabolizing enzymes and transporters [br08309.html] > Drug metabolizing enzymes
  Narcotics and psychotropics in Japan [br08308.html] > Psychotropics by Cabinet order Article 3 (78 substances)

Comment
  Benzodiazepine derivative
  Therapeutic category: 1124
  ATC code: N05CD05
  Product: D00387<JP/US>

Cross-references
  CAS: 28911-01-5
  PubChem: 7847453
  ChEBI: 9674
  LigandBox: D00387
  J-GLOBAL: J9.291F
